Structure and processing of pre rRNA

Organism: Plasmodium falciparum 3D7
Source: Malaria Parasite Metabolic Pathways (MPMP)

Category: Genetic Information Processing > Transcription- Biogenesis of RNA

Proteins in the map:
- 18S: PF3D7_0531600 (18S ribosomal RNA); PF3D7_0725600 (18S ribosomal RNA); PF3D7_0112300 (18S ribosomal RNA); PF3D7_1371000
- 25S: PF3D7_0532000 (28S ribosomal RNA); PF3D7_0726000 (28S ribosomal RNA); PF3D7_0801100 (28S ribosomal RNA); PF3D7_0112700 (28S ribosomal RNA)
- 5.8S: PF3D7_0531800 (5.8S ribosomal RNA); PF3D7_0725800 (5.8S ribosomal RNA); PF3D7_0112500 (5.8S ribosomal RNA); PF3D7_1371200
- Exoribonuclease (EC 3.1.16.1): PF3D7_0209200 (exosome complex component MTR3, putative); PF3D7_1337300 (exoribonuclease, putative)
- Exoribonuclease (EC 3.1.13.1): PF3D7_0615400 (ribonuclease, putative); PF3D7_0909400 (exoribonuclease, putative)
- Exoribonuclease (EC 2.1.1.-): PF3D7_0925200 (ribosomal RNA-processing protein 8, putative)
- Exosome: PF3D7_0410400 (exosome complex component RRP4, putative)
- Exosome (EC 3.1.13.1): PF3D7_0720000 (exosome complex component CSL4, putative); PF3D7_1427800 (exosome complex exonuclease RRP41, putative)
- Exosome (EC 2.7.7.56): PF3D7_1340100 (exosome complex component RRP42, putative); PF3D7_1364500 (exosome complex component RRP45, putative)
- exosome complex exonuclease RRP6 (EC 3.1.13.-): PF3D7_1449700
- ITS1: PF3D7_0112400 (rRNA); PF3D7_0725700 (rRNA)
- ITS2: PF3D7_0112600; PF3D7_0531900; PF3D7_0725900
- methyltransferase (EC 2.1.1.-): PF3D7_1246500 (methyltransferase, putative)
- Pseudouridylate synthase (EC 4.2.1.70): PF3D7_0219500 (pseudouridine synthase, putative); PF3D7_0516300 (tRNA pseudouridine synthase, putative); PF3D7_0521500 (ribosomal large subunit pseudouridylate synthase, putative); PF3D7_0914000 (pseudouridylate synthase, putative); PF3D7_1227900 (RNA pseudouridylate synthase, putative); PF3D7_1402100 (pseudouridine synthase, putative)
- Pseudouridylate synthase (EC 5.4.99.12): PF3D7_0908700 (tRNA pseudouridine synthase, putative)
- rrna (cytosine-c(5))-methyltransferase, putative (EC 2.1.1.-): PF3D7_1020400 (rRNA(cytosine-c(5))-methyltransferase, putative)
- rRNA (cytosine-C(5))-methyltransferase, putative (EC 2.1.1.-): PF3D7_1129400 (RNA (cytosine-C(5))-methyltransferase, putative)
- rRNA methyltransferase (EC 2.1.1.-): PF3D7_0218300 (rRNA methyltransferase, putative); PF3D7_0622500 (RNA methyltransferase, putative); PF3D7_1429400 (rRNA (adenosine-2'-O-)-methyltransferase, putative)
- rRNA-processing protein FCF1: PF3D7_0818400 (rRNA-processing protein fcf1, putative)
- rRNA-processing protein TSR2: PF3D7_0106400 (pre-rRNA-processing protein TSR2, putative)
- snoRNA-associated small subunit rRNA processing protein: PF3D7_1217200 (multiple rna-binding domain-containing protein 1)
- U3 small nucleolar RNA-associated protein 6: PF3D7_1307100 (U3 small nucleolar RNA-associated protein 6, putative)
